yoaF
Bacillus subtilis 168, DBTBS 4.1

Genes
Genes Synonyms Direction Genome position Function COG ID
yoaF
+ 2027509..2027802

 

Operon evidence: downstream gene is on the opposite strand
Reference: Cao M, et al. (2002)

Promoters

Binding factor Regulation Location Absolute position Binding seq.(cis-element) Experimental evidence
SigW Promoter ND 2027445..2027483 AATAATGAAACCCGGAGTATGCCAAGCCCGTATAACATA Cao M, et al. (2002): ROMA AR RG
Cao M, et al. (2002): AR

Terminator

Terminator sequence Absolute position Position from stop codon Free energy [kcal/mol] Downstream of
AATCTGAGGAGAGCGAGATTCATTGTCACGCTCTCCTCTGTTTAGCTGTATGGAT
     >>>>>>>>>>>>>>     <<<<<<<<<<<<<<
2027812..2027844
10..42
-24.6
yoaF
